MNXR162259: Phospholipase D (18:0/22:6(4Z,7Z,10Z,13Z,16Z,19Z)) (phosphatidylethanolamine)

Reaction: 1-octadecanoyl-2-4,7,10,13,16,19-docosahexaenoyl-sn-glycerol-3-phosphate (MNXM1093552) + ethanolamine (MNXM218) = Phosphatidylethanolamine(18:0/22:6(4Z,7Z,10Z,13Z,16Z,19Z)) (MNXM1093874) + H2O (WATER)
Not balanced or not checked.

The same reaction in each source database:
- BiGG PLDPE_STC_DHA_c (Phospholipase D (18:0/22:6(4Z,7Z,10Z,13Z,16Z,19Z)) (phosphatidylethanolamine)): Ethanolamine + H+ + 1-octadecanoyl-2-4,7,10,13,16,19-docosahexaenoyl-sn-glycerol-3-phosphate = H2O H2O + Phosphatidylethanolamine(18:0/22:6(4Z,7Z,10Z,13Z,16Z,19Z))
